Pathway figure: LZTR1: A promising adaptor of the CUL3 family
Paper: LZTR1: A promising adaptor of the CUL3 family. Hui Zhang, et al. Oncol Lett. 2021 Jul;22(1):564. PMC8185703, F1
Candidate Homo sapiens genes, from OCR of the figure and alias matching: CUL3, F2, SHOC2

Caption: LZTR1 regulates RAS/MAPK signaling. (A) LZTR1 induces polyubiquitination and degradation of RAS proteins to inhibit the RAS/MAPK signaling pathway. (B) Mutated LZTR1 loses the ability to regulate RAS superfamily proteins, leading to excessive activation of the RAS/MAPK signaling pathway. (C) A total of six N-terminal Kelch motifs and two BACK domains are located at the C-terminus within LZTR1. The Kelch domains selectively recruit substrates, whereas the BACK domains are predicted to mediate dimerization and CUL3 binding. (D) Mutations in Kelch domains decrease binding to substrates. The mutations located in the BTB/BACK domains of LZTR1 prevent the binding of LZTR1 to CUL3. All of these mutations prevent the formation of the substrate-LZTR1-CUL3 complex. (E) LZTR1 mediates RAF phosphorylation by binding to the RAF1/PPP1CB/SHOC2 complex to inhibit the RAS/MAPK signaling pathway. (F) Mutations in LZTR1 lead to loss of RAF1 regulation, leading to excessive activation of the RAS/MAPK signaling pathway, eventually resulting in Noonan syndrome. LZTR1, leucine zipper-like transcription regulator 1; BTB, broad-complex, tramtrack, and bric-a-brac; BACK, BTB and C-terminal Kelch; CUL, cullin; PPP1CB, protein phosphatase 1 catalytic subunit β; RBX, RING box protein; WT wild-type; Mut, mutant; UB, ubiquitin; P, pyrophosphate.
